Non-Targeted Metabolomics Analysis Reveals Metabolite Profiles Change During Whey Fermentation with Kluyveromyces marxianus
Non-Targeted Metabolomics Analysis Reveals Metabolite Profiles Change During Whey Fermentation with Kluyveromyces marxianus. Yansong Gao, et al. Metabolites. 2024 Dec;14(12). PMC11676789, F7

Metabolic network diagram between specific metabolites and KEGG pathways (red markers represent specific metabolites, different coloured rounded rectangles represent different pathways enriched by KEGG analysis)

Text mining of the figure suggests these Homo sapiens genes: PTS, ABL1, CACNB1, STARD3, NPDC1, ABCB6, SELPLG, ERVK-1, ATP8A2, ATM
